Organism: Homo sapiens
Source: CancerGeneCensus, translocation partner

Members (3):
- ELF4, HERPUD1, NDRG1

Category: ERG